2,6-dimethyl-3,5-bis(2'-propoxyethoxycarbonyl)-4-(2''-difluoromethoxyphenyl)-1,4-dihydropyridine
Mus musculus, Comparative Toxicogenomics Database, MeSH C073838

Interactions in context:
- 2,6-dimethyl-3,5-bis(2'-propoxyethoxycarbonyl)-4-(2''-difluoromethoxyphenyl)-1,4-dihydropyridine inhibits the reaction [Zidovudine results in increased expression of CASP3 protein] (PMID 18801031)
- 2,6-dimethyl-3,5-bis(2'-propoxyethoxycarbonyl)-4-(2''-difluoromethoxyphenyl)-1,4-dihydropyridine inhibits the reaction [Zidovudine results in increased expression of RELA protein] (PMID 18801031)
